Organism: Homo sapiens
Source: HGNC, mainclass

Members (8):
GNAI1, GNAI2, GNAI3, GNAO1, GNAT1, GNAT2, GNAT3, GNAZ

Category: G protein subunits alpha, group i